MNXR191728: reaction in the MetaNetX namespace

Reaction: 2 trichloromethyl(.) + 2 chloride + Acceptor = 2 tetrachloromethane + a reduced two electron carrier
Not balanced or not checked.

The same reaction in each source database:
- MetaCyc RXN-8401: 2 carbon tetrachloride + a reduced two electron carrier => 2 trichloromethyl radical + 2 chloride + an oxidized electron carrier + 2 H+
- ModelSEED rxn44949: 2 Tetrachloromethane + Donor-H2 = 2 H+ + 2 Cl- + Acceptor + 2 trichloromethyl radical
